GlcNAc-Mal (cpd26617) in ModelSEED biochemistry

formula C12H17NO10, charge -2, mass 337.0; SMILES CC(=O)N[C@H]1[C@@H](O[C@@H](CC(=O)[O-])C(=O)[O-])O[C@H](CO)[C@@H](O)[C@@H]1O; InChIKey COBMRTSHZAUOCY-BVKYVCSXSA-L

Synonyms: (2S)-2-[(2-acetamido-2-deoxy-alpha-D-glucopyranosyl)oxy]butanedioate; (S)-malyl N-acetyl-alpha-D-glucosaminide; GlcNAc-Mal(2-); malyl N-acetyl-alpha-D-glucosaminide(2-); malyl-N-acetyl-D-glucosamine

MetaCyc CPD8J2-1; ChEBI 64870

Formed in:
- UDP-N-acetylglucosamine + L-Malate <=> UDP + H+ + GlcNAc-Mal (rxn27003)
Consumed in:
- H2O + GlcNAc-Mal <=> Acetate + GlcN-Mal (rxn27004)